Enzyme: peptidyl-glutaminase
EC 3.5.1.43
Class: Hydrolases > Acting on carbon-nitrogen bonds, other than peptide bonds > In linear amides
Systematic name: peptidyl-L-glutamine amidohydrolase
Also called: peptidoglutaminase I; peptideglutaminase; peptidoglutaminase

## Reaction
alpha-N-peptidyl-L-glutamine + H2O = alpha-N-peptidyl-L-glutamate + NH3

## Reactions in KEGG
Amide + H2O <=> Carboxylate + Ammonia (R06134)
alpha-N-Peptidyl-L-glutamine + H2O <=> alpha-N-Peptidyl-L-glutamate + Ammonia (R04341)

## Substrates
alpha-N-peptidyl-L-glutamine; H2O

## Products
alpha-N-peptidyl-L-glutamate; NH3

## Comment
Specific for the hydrolysis of the gamma-amide of glutamine substituted at the alpha-amino group, e.g., glycyl-L-glutamine, N-acetyl-L-glutamine and L-leucylglycyl-L-glutamine.

## History
EC 3.5.1.43 created 1976

## References
Kikuchi M et al. Peptidoglutaminase. Enzymes for selective deamidation of gamma-amide of peptide-bound glutamine. Biochemistry 10:1222-9 (1971) PMID:4928623
